RHEA:38487: 1-(9Z-octadecenoyl)-glycerol + H2O = glycerol + (9Z)-octadecenoate + H(+)

Left side:
- 1-(9Z-octadecenoyl)-glycerol [1-oleoylglycerol]: CHEBI:75342; formula C21H40O4, charge 0; SMILES CCCCCCCC/C=C\CCCCCCCC(=O)OCC(O)CO
- H2O [water]: CHEBI:15377; formula H2O, charge 0; SMILES O
Right side:
- glycerol: CHEBI:17754; formula C3H8O3, charge 0; SMILES OCC(O)CO
- (9Z)-octadecenoate [oleate]: CHEBI:30823; formula C18H33O2, charge -1; SMILES CCCCCCCC/C=C\CCCCCCCC(=O)[O-]
- H(+) [hydron]: CHEBI:15378; formula H, charge 1; SMILES [H+]
Reaction SMILES (left to right): CCCCCCCC/C=C\CCCCCCCC(=O)OCC(O)CO.[H]O[H]>>OCC(O)CO.CCCCCCCC/C=C\CCCCCCCC(=O)[O-].[H+]
Status: approved, chemically balanced.
Gene Ontology function: GO:0047372 monoacylglycerol lipase activity
Specific form of: a 1-acylglycerol + H2O = glycerol + a fatty acid + H(+) (RHEA:34019); (9Z-octadecenoyl)-glycerol + H2O = glycerol + (9Z)-octadecenoate + H(+) (RHEA:39955)

Enzymes curated in Swiss-Prot (55 proteins, 20 organisms):
- Arabidopsis thaliana (Mouse-ear cress): OBL1, Triacylglycerol lipase OBL1 (F4JFU8; physiological direction left-to-right; experimental; PMID:29178188)
- Homo sapiens (Human): DDHD2, Triacylglycerol hydrolase DDHD2 (O94830; physiological direction left-to-right; by similarity); ABHD16A, Phosphatidylserine lipase ABHD16A (O95870; physiological direction left-to-right; experimental; PMID:25290914); PNLIPRP2, Pancreatic lipase-related protein 2 (P54317; physiological direction left-to-right; experimental; PMID:17401110, PMID:18702514); LIPE, Hormone-sensitive lipase (Q05469; physiological direction left-to-right; by similarity); PLB1, Phospholipase B1, membrane-associated (Q6P1J6; physiological direction left-to-right; by similarity); PNPLA6, Patatin-like phospholipase domain-containing protein 6 (Q8IY17; physiological direction left-to-right; experimental; PMID:11927584); ABHD12, Lysophosphatidylserine lipase ABHD12 (Q8N2K0; physiological direction left-to-right; experimental; PMID:22969151, PMID:30237167); MGLL, Monoglyceride lipase (Q99685; physiological direction left-to-right; experimental; PMID:20079333, PMID:22969151, PMID:24368842); ABHD6, Monoacylglycerol lipase ABHD6 (Q9BV23; physiological direction left-to-right; experimental; PMID:22969151); ABHD16B, ABHD16B (Q9H3Z7; physiological direction left-to-right; experimental; PMID:36841071)
- Mus musculus (Mouse): Mgll, Monoglyceride lipase (O35678; physiological direction left-to-right; experimental; PMID:20554061, PMID:21454566); Pnliprp2, Pancreatic lipase-related protein 2 (P17892; physiological direction left-to-right; by similarity); Lipe, Hormone-sensitive lipase (P54310; physiological direction left-to-right; experimental; PMID:21454566); Pnpla6, Patatin-like phospholipase domain-containing protein 6 (Q3TRM4; physiological direction left-to-right; by similarity); Plb1, Phospholipase B1, membrane-associated (Q3TTY0; physiological direction left-to-right; by similarity); Ddhd2, Triacylglycerol hydrolase DDHD2 (Q80Y98; physiological direction left-to-right; experimental; PMID:37832604); Abhd16b, ABHD16B (Q80YU0; physiological direction left-to-right; by similarity); Abhd6, Monoacylglycerol lipase ABHD6 (Q8R2Y0; physiological direction left-to-right; experimental; PMID:26491015); Abhd12, Lysophosphatidylserine lipase ABHD12 (Q99LR1; physiological direction left-to-right; experimental; PMID:30237167); Abhd16a, Phosphatidylserine lipase ABHD16A (Q9Z1Q2; by similarity)
- Mycobacterium tuberculosis (strain ATCC 25618 / H37Rv): Rv0183, Monoacylglycerol lipase (O07427; physiological direction left-to-right; experimental; PMID:17784850)
- Nicotiana tabacum (Common tobacco): OBL1, Triacylglycerol lipase OBL1 (A0A1S3ZP85; physiological direction left-to-right; experimental; PMID:29178188)
- Oryctolagus cuniculus (Rabbit): PLB1, Phospholipase B1, membrane-associated (Q05017; physiological direction left-to-right; experimental; PMID:8509424)
- Rattus norvegicus (Rat): Plb1, Phospholipase B1, membrane-associated (O54728; physiological direction left-to-right; by similarity); Lipe, Hormone-sensitive lipase (P15304; physiological direction left-to-right; experimental; PMID:6643478); Pnliprp2, Pancreatic lipase-related protein 2 (P54318; physiological direction left-to-right; by similarity); Abhd6, Monoacylglycerol lipase ABHD6 (Q5XI64; physiological direction left-to-right; by similarity); Abhd16b, ABHD16B (Q5XIL6; physiological direction left-to-right; by similarity); Abhd12, Lysophosphatidylserine lipase ABHD12 (Q6AYT7; by similarity); Abhd16a, Phosphatidylserine lipase ABHD16A (Q6MG55; by similarity); Mgll, Monoglyceride lipase (Q8R431; by similarity)
- Saccharomyces cerevisiae (strain ATCC 204508 / S288c) (Baker's yeast): YJU3, Monoglyceride lipase (P28321; physiological direction left-to-right; experimental; PMID:20554061, PMID:26869448); MGL2, Monoacylglycerol lipase (Q03649; physiological direction left-to-right; experimental; PMID:26991558)
- Bos taurus (Bovine): PNLIPRP2, Pancreatic lipase-related protein 2 (A5PK46; physiological direction left-to-right; by similarity); LIPE, Hormone-sensitive lipase (P16386; physiological direction left-to-right; by similarity); ABHD12, Lysophosphatidylserine lipase ABHD12 (Q08DW9; by similarity); ABHD16A, Phosphatidylserine lipase ABHD16A (Q1JPD2; by similarity); ABHD6, Monoacylglycerol lipase ABHD6 (Q1LZ86; physiological direction left-to-right; by similarity)
- Cavia porcellus (Guinea pig): PLB1, Phospholipase B1, membrane-associated (O70320; physiological direction left-to-right; by similarity); PNLIPRP2, Pancreatic lipase-related protein 2 (P81139; physiological direction left-to-right; by similarity)
- Danio rerio (Zebrafish) (Brachydanio rerio): abhd12, Lysophosphatidylserine lipase ABHD12 (Q08C93; by similarity)
- Gallus gallus (Chicken): ABHD12, Lysophosphatidylserine lipase ABHD12 (Q5ZIN0; by similarity)
- Ictidomys tridecemlineatus (Thirteen-lined ground squirrel) (Spermophilus tridecemlineatus): LIPE, Hormone-sensitive lipase (Q9R101; physiological direction left-to-right; by similarity)
- Macaca fascicularis (Crab-eating macaque) (Cynomolgus monkey): ABHD12, Lysophosphatidylserine lipase ABHD12 (Q4R766; by similarity); ABHD16A, Phosphatidylserine lipase ABHD16A (Q4R8P0; by similarity)
- Monodelphis domestica (Gray short-tailed opossum): PLB1, Phospholipase B1, membrane-associated (Q06HQ7; physiological direction left-to-right; by similarity)
- Myocastor coypus (Coypu) (Mus coypus): PNLIPRP2, Pancreatic lipase-related protein 2 (Q64424; physiological direction left-to-right; by similarity)
- Pongo abelii (Sumatran orangutan) (Pongo pygmaeus abelii): ABHD16A, Phosphatidylserine lipase ABHD16A (Q5R6S0; by similarity); PNPLA6, Patatin-like phospholipase domain-containing protein 6 (Q5RDS0; physiological direction left-to-right; by similarity)
- Sus scrofa (Pig): PNLIPRP2, Pancreatic lipase-related protein 2 (D7EZN2; physiological direction left-to-right; by similarity); LIPE, Hormone-sensitive lipase (Q68J42; physiological direction left-to-right; by similarity)
- Xenopus laevis (African clawed frog): abhd6-a, Monoacylglycerol lipase abhd6-A (Q6GLL2; physiological direction left-to-right; by similarity); abhd6-b, Monoacylglycerol lipase abhd6-B (Q7SY73; physiological direction left-to-right; by similarity)
- Xenopus tropicalis (Western clawed frog) (Silurana tropicalis): abhd12, Lysophosphatidylserine lipase ABHD12 (B4F753; by similarity)

Literature: PMID:26991558, PMID:17401110, PMID:25290914, PMID:21454566, PMID:20554061, PMID:26491015, PMID:20079333, PMID:24095738, PMID:30237167, PMID:11927584, PMID:24368842, PMID:29178188, PMID:22969151, PMID:6643478, PMID:8509424, PMID:17784850
